Pathway figure: Vanillic acid and methoxyhydroquinone production from guaiacyl units and related aromatic compounds using Aspergillus niger cell factories
Paper: Vanillic acid and methoxyhydroquinone production from guaiacyl units and related aromatic compounds using Aspergillus niger cell factories. Ronnie J. M. Lubbers, et al. Microb Cell Fact. 2021;20:151. PMC8336404, F6

Caption: Overview of the ferulic acid and vanillic acid metabolic pathway and the suggested pathway after ring cleavage of methoxyhydroquinone in A. niger. Arrows in black are confirmed conversions and in grey are suggested conversions. Multiple arrows indicate conversions with multiple steps
